Koduru2022 - Lactobacillus plantarum JDM1 (BioModels MODEL2210190007): #N/A
Organism: Lactiplantibacillus plantarum JDM1
1 reaction and 1 gene.

1. 2-dehydro-3-deoxygluconokinase (DDGLK), EC 2.7.1.178, 2.7.1.45
   2-Dehydro-3-deoxy-D-gluconate + ATP -> 2-Dehydro-3-deoxy-D-gluconate 6-phosphate + ADP + H+  (cytosol)
   Genes: COBRAProtein649 [JDM1_RS09510]